Reaction: acetyl-CoA (MNXM1104266) + 3-oxo-10(R)-hydroxy-octadeca-6E,8E,12Z-trienoyl-CoA (MNXM162902) = 3,5-dioxo-12(R)-hydroxy-eicosa-8E,10E,14Z-trienoyl-CoA (MNXM162898) + CoA (MNXM727276)
Mass and charge balanced.
Compounds:
- acetyl-CoA (MNXM1104266; chebi:57288), C23H34N7O17P3S, charge -4, SMILES CC(=O)SCCNC(=O)CCNC(=O)[C@H](O)C(C)(C)COP(=O)([O-])OP(=O)([O-])OC[C@H]1O[C@@H](N2C=NC3=C2N=CN=C3N)[C@H](O)[C@@H]1OP(=O)([O-])[O-]
- 3-oxo-10(R)-hydroxy-octadeca-6E,8E,12Z-trienoyl-CoA (MNXM162902; biggM:CE5346), C39H58N7O19P3S, charge -4, SMILES CCCCC/C=C\CC(O)/C=C/C=C/CCC(=O)CC(=O)SCCNC(=O)CCNC(=O)C(O)C(C)(C)COP(=O)([O-])OP(=O)([O-])OCC1O[C@H](N2C=NC3=C2N=CN=C3N)C(O)C1OP(=O)([O-])[O-]
- 3,5-dioxo-12(R)-hydroxy-eicosa-8E,10E,14Z-trienoyl-CoA (MNXM162898; biggM:CE5345), C41H60N7O20P3S, charge -4, SMILES CCCCCC=CC[C@@H](O)/C=C/C=C/CCC(=O)CC(=O)CC(=O)SCCN=C([O-])CCN=C([O-])C(O)C(C)(C)COP(=O)(O)OP(=O)(O)OCC1O[C@H](N2C=NC3=C(N)N=CN=C32)C(O)C1OP(=O)([O-])[O-]
- CoA (MNXM727276; chebi:57287), C21H32N7O16P3S, charge -4, SMILES CC(C)(COP(=O)([O-])OP(=O)([O-])OC[C@H]1O[C@@H](N2C=NC3=C2N=CN=C3N)[C@H](O)[C@@H]1OP(=O)([O-])[O-])[C@@H](O)C(=O)NCCC(=O)NCCS

The same reaction in each source database:
- BiGG: Acetyl-CoA + 3-oxo-10(R)-hydroxy-octadeca-6E,8E,12Z-trienoyl-CoA = Coenzyme A + 3,5-dioxo-12(R)-hydroxy-eicosa-8E,10E,14Z-trienoyl-CoA

Names: RE3336

Source identifiers: BiGG RE3336M, BiGG RE3336X
MetaNetX MNXR103875
